Pathway figure: Rapid membrane receptor mediated mechanisms for enhancing memory by estradiol
Paper: Estradiol and cognitive function: Past, present and future. Victoria N. Luine. Horm Behav. ;66(4):602-618. PMC4318702, Fig. 2

Caption: Schematic of rapid membrane receptor mediated mechanisms for enhancing memory by estradiol. Circulating estradiol can bind to various receptors in the cell membrane. At this time, the exact receptors and details of the binding have not been described, but evidence for activation of the pathways shown have been obtained (see text for details and references). Binding to the receptors results in activation of protein kinases which phosphorylate other proteins. These proteins then cause increases in synthesis of specific proteins through either phosphorylation of the transcription factor cAMP-response element-binding protein (CREB) located on DNA in the cell nucleus or through mRNAs located in the cytoplasm in dendrites or other areas. These actions result in structural changes at existing synapses as well as synaptogenesis that enhance memory formation, consolidation, storage and retrieval. Abbreviations: ERK, extracellular signal regulated kinase; PKA, cAMP-dependent protein kinase; P13K/Akt, phosphatidylinositol3-kinase/Akt pathway; m pathway; mTOR, targets of rapamycin. Schematic adapted from and .
